RCAN1: pathway-derived functional interactions
Reactome functional interaction network. Organism: Homo sapiens.

- RCAN1 is acted on by [expression control] EP300, JUND, STAT3.